Possible Homo sapiens genes, matched automatically to the figure's text: GPC5, LRP6, LRP5, GRB2, SUFU, APC, CTNNB1

Caption: The main function of membrane-attached GPC5 is thought to regulate the pathway signaling of Wnt, Hedgehogs (Hh), and fibroblast growth factors (FGFs). Depending on the biological context, GPC5 can either stimulate or inhibit cell signaling activity. GPC5 may bind to Wnt and to the Frizzled receptor in association with the co-receptors LRP5/6. Activation of the Frizzled receptor results in subsequent activation of Dishevelled. Through an unknown mechanism, Dishevelled inhibits the function of a multi-protein complex including Axin, APC, CK-γ, and GSK-β, which blocks phosphorylation of β-catenin and prevents its degradation. Increasing levels of free β-catenin translocate to the nucleus, complex with the TCF/LEF cofactors and activate target genes. In the case of the Hh pathway, it is proposed that GPC5 may inhibit the signaling by competing with Patched (the Hh receptor) for Hh binding. Binding Hh with the Patched receptor alters the interaction of Patched with Smoothened, a G protein-coupled receptor, resulting in the activation of Smoothened. This initiates a cascade of events resulting in the Gli entering the nucleus and acting as transcriptional activators. When the Hh signaling is lacking, Gli is bound to a multiprotein complex consisting of Fused (Fu) and the suppressor of Fu (SuFu) and will not enter the nucleus. GPC5 may activate the FGF pathway through unknown mechanisms. Following FGF ligand binding and receptor dimerization, the kinase domains transphosphorylate each other, leading to the docking of adaptor proteins and the activation of four key downstream pathways: RAS–RAF–MAPK, PI3K–AKT, signal transducer and activator of transcription (STAT) and phospholipase Cγ (PLCγ). The biological outcomes of FGF/FGFR activation are dependent on a complex network of signaling and transcriptional events regulated by multiple factors. CK-γ, casein kinase γ; GSK-β, glycogen synthase kinase β; APC, adenomatous polyposis coli; TCF, T cell–specific transcription factor; LEF, lymphoid enhancer–binding factor; Hh, hedgehog; Fu, fused; SuFu, suppressor of Fu; GPI, glycosylphosphatidylinositol; FGF, fibroblast growth factor; FGFR, fibroblast growth factor receptor; FRS2α, FGFR substrate 2α; GRB2, growth factor receptor-bound 2; Sos, son of sevenless; PLC γ, phospholipase C γ; STAT, signal-transducer and activator of transcription protein; MAPK, mitogen activated kinase-like protein.
Paper: GPC5 Gene and Its Related Pathways in Lung Cancer. Yafei Li, et al. J Thorac Oncol. ;6(1):2-5. PMC3020075, Figure 1
Pathway figure: GPC5 Gene and Its Related Pathways in Lung Cancer
